Equation: galactarate = (2S,3R)-dihydroxy-5-oxohexanedioate + H2O
Participants:
- galactarate [galactarate(2−)]: CHEBI:16537; formula C6H8O8, charge -2; SMILES O=C([O-])[C@@H](O)[C@H](O)[C@H](O)[C@@H](O)C(=O)[O-]
- (2S,3R)-dihydroxy-5-oxohexanedioate [3-deoxy-D-threo-hex-2-ulosarate(2−)]: CHEBI:78267; formula C6H6O7, charge -2; SMILES O=C([O-])C(=O)C[C@@H](O)[C@H](O)C(=O)[O-]
- H2O [water]: CHEBI:15377; formula H2O, charge 0; SMILES O
Reaction SMILES (left to right): O=C([O-])[C@@H](O)[C@H](O)[C@H](O)[C@@H](O)C(=O)[O-]>>O=C([O-])C(=O)C[C@@H](O)[C@H](O)C(=O)[O-].[H]O[H]
Status: approved, chemically balanced.

Enzymes curated in Swiss-Prot (1 proteins, 1 organisms):
- Oceanobacillus iheyensis (strain DSM 14371 / CIP 107618 / JCM 11309 / KCTC 3954 / HTE831): OB2843 (Q8EMJ9; experimental; PMID:19883118)

Literature: PMID:19883118

Enzyme classification: EC 4.2.1.158, galactarate dehydratase (D-threo-forming)
Cross-references: KEGG R11077; MetaCyc RXN-16458
Rhea entry RHEA:45808.
